Cdc25a (MGI:MGI:103198)
Organism: Mus musculus
Type: Gene Ontology causal activity model

Other statements:
- Cdc25a (located in cytoplasm) [PMID 11981756]
- Cdc25a (located in nucleus) [PMID 11981756]